Category: Fucosyltransferases
Organism: Homo sapiens
Source: HGNC, mainclass

Members (13):
- FUT1, FUT10, FUT11, FUT2, FUT3, FUT4, FUT5, FUT6, FUT7, FUT8, FUT9, POFUT1, POFUT2